# ataxin-1
KEGG ortholog K23616
Symbol: ATXN1

Pathways
- Notch signaling pathway (map04330)
- Spinocerebellar ataxia (map05017)
- Pathways of neurodegeneration - multiple diseases (map05022)

Diseases
- Spinocerebellar ataxia (SCA) (H00063)

Genes in model organisms
- Homo sapiens (human): ATXN1L, ATXN1
- Mus musculus (house mouse): Atxn1, Atxn1l
- Drosophila melanogaster (fruit fly): Atx-1
- Caenorhabditis elegans (nematode): K04F10.1
- Rattus norvegicus (rat): Atxn1l, Atxn1
- Danio rerio (zebrafish): atxn1a, atxn1b, zmp:0000000926, atxn1l

References
- Mizutani A et al. Boat, an AXH domain protein, suppresses the cytotoxicity of mutant ataxin-1. EMBO J 24:3339-51 (2005) doi:10.1038/sj.emboj.7600785
